Organism: Homo sapiens
Source: HGNC, mainclass

Members (79):
- CMYA5, MEFV, MID1, MID2, PML, TRIM10, TRIM11, TRIM13, TRIM14, TRIM15, TRIM16, TRIM17, TRIM2, TRIM21, TRIM22, TRIM23, TRIM24, TRIM25, TRIM26, TRIM27, TRIM28, TRIM29, TRIM3, TRIM31, TRIM32, TRIM33, TRIM34, TRIM35, TRIM36, TRIM37, TRIM38, TRIM39, TRIM4, TRIM40, TRIM41, TRIM42, TRIM43, TRIM43B, TRIM44, TRIM45, TRIM46, TRIM47, TRIM48, TRIM49, TRIM49B, TRIM49C, TRIM49D2, TRIM5, TRIM50, TRIM51
- TRIM51G, TRIM52, TRIM54, TRIM55, TRIM56, TRIM58, TRIM59, TRIM6, TRIM60, TRIM61, TRIM62, TRIM63, TRIM64, TRIM64B, TRIM64C, TRIM65, TRIM66, TRIM67, TRIM68, TRIM69, TRIM7, TRIM71, TRIM72, TRIM73, TRIM74, TRIM75, TRIM77, TRIM8, TRIM9

Category: Tripartite motif family